Ligand: CADM3
Organism: Homo sapiens
Protein name: Cell adhesion molecule 3

Receptors in cell-cell communication lists:
1. NECTIN3 (Nectin-3): listed by Baccin 2019 (via LIANA), CellChatDB v2, CellPhoneDB v5, ConnectomeDB2025, ICELLNET v2, NicheNet v1, NicheNet v2, OmniPath ligrecextra, connectomeDB2020; CADM signalling; cell-cell contact; Adhesion by CADM; adhesion-adhesion; plasma membrane ligand; inferred from the human pair; predicted; PMID 15741237, 17823505
2. CADM1 (Cell adhesion molecule 1): listed by Baccin 2019 (via LIANA), CellChatDB v2, CellPhoneDB v5, ConnectomeDB2025, LIANA consensus, NicheNet v1, NicheNet v2, connectomeDB2020; CADM signalling; cell-cell contact; Adhesion by CADM; adhesion-adhesion; plasma membrane ligand; predicted; PMID 33397712, 15741237, 30131958
3. CADM4 (Cell adhesion molecule 4): listed by CellChatDB v2, CellPhoneDB v5, ConnectomeDB2025, ICELLNET v2, NicheNet v1, NicheNet v2; CADM signalling; cell-cell contact; Adhesion by CADM; adhesion-adhesion; Cell adhesion; predicted; PMID 33397712, 33889941, 30131958
4. CADM3 (Cell adhesion molecule 3): listed by CellChatDB v2, ConnectomeDB2025, NicheNet v1, NicheNet v2, connectomeDB2020; CADM signalling; cell-cell contact; KEGG: hsa04514; plasma membrane ligand; PMID 15741237, 30131958
5. NECTIN1 (Nectin-1): listed by ConnectomeDB2025, ICELLNET v2, LIANA consensus, NicheNet v2, connectomeDB2020; plasma membrane ligand; inferred from the human pair; PMID 15741237
6. CADM2 (Cell adhesion molecule 2): listed by Cellinker (via LIANA), ConnectomeDB2025, NicheNet v2; PMID 30131958
7. EPB41L1 (Band 4.1-like protein 1): listed by CellChatDB v2, CellPhoneDB v5, OmniPath ligrecextra; CADM signalling; cell-cell contact; Adhesion by CADM; adhesion-adhesion
8. PEAR1 (Platelet endothelial aggregation receptor 1): listed by Cellinker (via LIANA), NicheNet v2
9. CFAP54 (Cilia- and flagella-associated protein 54): listed by NicheNet v2
10. IL2RG (Cytokine receptor common subunit gamma): listed by NicheNet v2
11. ITGB4 (Integrin beta-4): listed by NicheNet v1; predicted
12. LRCH4 (Leucine-rich repeat and calponin homology domain-containing protein 4): listed by NicheNet v2
13. PRLR (Prolactin receptor): listed by NicheNet v2
14. PRNP (Alternative prion protein): listed by NicheNet v1; predicted